A biosynthetic gene cluster
Organism: Streptomyces sp. A1(2016) (NCBI taxon 1846204)
Biosynthetic class: PKS
Locus: KU568466.1
Annotation: completeness unknown, quality questionable.

Genes, in cluster order
ANC94957.1 (363 aa, - strand): hypothetical protein. predicted role: other
ANC94958.1 (72 aa, - strand): hypothetical protein
almK (ANC94959.1; 248 aa, - strand): AlmK. predicted role: biosynthetic, additional; domain order PKS_KR
almTI (ANC94960.1; 425 aa, - strand): AlmTI. predicted role: biosynthetic, additional; domains MGT
almBI (ANC94961.1; 385 aa, - strand): AlmBI. predicted role: biosynthetic, additional
almHV (ANC94962.1; 1357 aa, - strand): AlmHV. predicted role: biosynthetic; domain order PKS_KS(Modular-KS) - PKS_AT - ACP - Thioesterase
almHIV (ANC94963.1; 1618 aa, - strand): AlmHIV. predicted role: biosynthetic; domain order PKS_Docking_Nterm - PKS_KS(Modular-KS) - PKS_AT - PKS_KR - ACP - PKS_Docking_Cterm
almHIII (ANC94964.1; 3690 aa, - strand): AlmHIII. predicted role: biosynthetic; domain order PKS_Docking_Nterm - PKS_KS(Modular-KS) - PKS_AT - PKS_DHt - PKS_KR - PKS_PP - PKS_KS(Modular-KS) - PKS_AT - PKS_DH - PKS_ER - PKS_KR - ACP - PKS_Docking_Cterm
almHII (ANC94965.1; 1976 aa, - strand): AlmHII. predicted role: biosynthetic; domain order PKS_Docking_Nterm - PKS_KS(Modular-KS) - PKS_AT - PKS_DH - PKS_KR - ACP - PKS_Docking_Cterm
almHI (ANC94966.1; 5878 aa, - strand): AlmHI. predicted role: biosynthetic; domain order PKS_KS(Hybrid-KS) - PKS_AT - ACP - PKS_KS(Modular-KS) - PKS_AT - PKS_DHt - PKS_KR - PKS_PP - PKS_KS(Modular-KS) - PKS_AT - PKS_KR - PKS_PP - PKS_KS(Modular-KS) - PKS_AT - PKS_DH - PKS_KR - PKS_PP - PKS_Docking_Cterm
almRI (ANC94967.1; 280 aa, + strand): AlmRI
almTII (ANC94968.1; 418 aa, - strand): AlmTII. predicted role: biosynthetic, additional; domains MGT
almEIV (ANC94969.1; 403 aa, - strand): AlmEIV
almEII (ANC94970.1; 326 aa, - strand): AlmEII. predicted role: biosynthetic, additional; domain order NAD_binding_4
almN (ANC94971.1; 55 aa, - strand): AlmN
almPI (ANC94973.1; 343 aa, - strand): AlmPI. predicted role: biosynthetic, additional; domains p450
almEIII (ANC94972.1; 255 aa, + strand): AlmEIII
almEI (ANC94974.1; 154 aa, + strand): AlmEI. predicted role: biosynthetic, additional; domains dTDP_sugar_isom
almAI (ANC94975.1; 282 aa, + strand): AlmAI. predicted role: biosynthetic, additional
almAII (ANC94976.1; 323 aa, + strand): AlmAII. predicted role: biosynthetic, additional; domain order NAD_binding_4
almM (ANC94977.1; 290 aa, + strand): AlmM. predicted role: biosynthetic, additional; domain order Thioesterase
almPIII (ANC94978.1; 407 aa, + strand): AlmPIII. predicted role: biosynthetic, additional; domains p450
almPII (ANC94979.1; 424 aa, + strand): AlmPII. predicted role: biosynthetic, additional; domains p450
almRII (ANC94980.1; 823 aa, + strand): AlmRII
almBIII (ANC94981.1; 485 aa, + strand): AlmBIII
almCII (ANC94982.1; 240 aa, + strand): AlmCII
almBII (ANC94983.1; 403 aa, + strand): AlmBII. predicted role: biosynthetic, additional; domain order Aminotran_1_2
almCI (ANC94984.1; 334 aa, + strand): AlmCI. predicted role: biosynthetic, additional
almUI (ANC94985.1; 312 aa, + strand): AlmUI
almUII (ANC94986.1; 341 aa, + strand): AlmUII
almUIII (ANC94987.1; 746 aa, + strand): AlmUIII
almDIV (ANC94988.1; 608 aa, + strand): AlmDIV. predicted role: biosynthetic, additional; domains Carbam_trans_N
almUIV (ANC94989.1; 52 aa, + strand): AlmUIV
almDI (ANC94990.1; 325 aa, + strand): AlmDI. predicted role: biosynthetic, additional; domains DXP_synthase_N
almDII (ANC94991.1; 347 aa, + strand): AlmDII. predicted role: biosynthetic, additional
almDIII (ANC94992.1; 223 aa, + strand): AlmDIII. predicted role: biosynthetic, additional; domain order PKS_KR
ANC94993.1 (258 aa, + strand): putative serine/threonine protein kinase
ANC94994.1 (153 aa, + strand): putative Nudix hydrolase

References: PMID 27191535

This cluster makes aldgamycin J, aldgamycin K, aldgamycin P, aldgamycin E (MIBiG BGC0001396).

Compounds
aldgamycin J: C36H60O15, 732.3932 Da; SMILES CO[C@@H]1[C@H](O)[C@@H](C)O[C@@H](OCC2C3OC3CCC(=O)[C@@](C)(O)CC(C)C(O[C@@H]3O[C@H](C)C[C@](O)([C@H](C)O)[C@H]3O)C(C)\C=C\C(=O)OC2C)[C@@H]1OC; bioactivity: antibacterial
aldgamycin K: C36H60O14, 716.3983 Da; SMILES CO[C@@H]1[C@H](O)[C@@H](C)O[C@@H](OCC2C3OC3CCC(=O)C(C)CC(C)C(O[C@@H]3O[C@H](C)C[C@](O)([C@H](C)O)[C@H]3O)C(C)\C=C\C(=O)OC2C)[C@@H]1OC; bioactivity: antibacterial
aldgamycin P: C37H58O16, 758.3725 Da; SMILES CO[C@@H]1[C@H](O)[C@@H](C)O[C@@H](OCC2C3OC3CCC(=O)[C@@](C)(O)CC(C)C(O[C@@H]3O[C@H](C)C[C@@]4(OC(=O)O[C@H]4C)[C@H]3O)C(C)\C=C\C(=O)OC2C)[C@@H]1OC; bioactivity: antibacterial
aldgamycin E: C37H58O15, 742.3776 Da; SMILES C[C@@H]1C[C@]2([C@@H](OC(=O)O2)C)[C@H]([C@@H](O1)OC3C(CC(C(=O)CCC4C(O4)C(C(OC(=O)/C=C/C3C)C)CO[C@H]5[C@@H]([C@@H]([C@@H]([C@H](O5)C)O)OC)OC)C)C)O; bioactivity: antibacterial; database ids pubchem:102425548